Ortholog: hyaluronoglucuronidase
KEGG ortholog K28879
EC: 3.2.1.36
